A compound

Properties:
Formula: C7H5HgO2R

This compound is p-Mercuribenzoate.
KEGG compound C00985
Also called: p-Mercuribanzoic acid

Comment:
Generic compound
p-Chloromercuribenzoate (R = Cl)
p-Hydroxymercuribenzoate (R = OH)

Cross-references:
PubChem: 4232
ChEBI: 20435
J-GLOBAL: J1.880.374G
